# bleomycin hydrolase
EC 3.4.22.40
Class: Hydrolases > Acting on peptide bonds (peptidases) > Cysteine endopeptidases
Also called: aminopeptidase C (Lactococcus lactis) [4]

[Reaction]
* Inactivates bleomycin B2 (a cytotoxic glycometallopeptide) by hydrolysis of a carboxyamide bond of beta-aminoalanine, but also shows general aminopeptidase activity. The specificity varies somewhat with source, but amino acid arylamides of Met, Leu and Ala are preferred [1]

[Comment]
* The molecule is a homohexamer in which the monomers have a papain-like tertiary structure (in peptidase family C1). The active sites are on the walls of a central channel through the molecule, and access of substrate molecules to them is obstructed by this and by the C-terminus of each polypeptide chain [3]. Bleomycin can scarcely be the natural substrate, and there are reports of limited endopeptidase activity. Known from bacteria as well as eukaryotic organisms. Hydrolase H from chicken muscle has many similarities to bleomycin hydrolase, but hydrolyses Ph-CO-Arg-2-naphthylamine as well as aminopeptidase substrates [2].

[Orthologs]
* bleomycin hydrolase (BLMH, pepC, K01372): human BLMH; budding yeast LAP3

[History]
* EC 3.4.22.40 created 2000

[References]
* Bromme D et al. Human bleomycin hydrolase: molecular cloning, sequencing, functional expression, and enzymatic characterization. Biochemistry 35:6706-14 (1996) PMID:8639621
* Adachi H et al. cDNA cloning and expression of chicken aminopeptidase H, possessing endopeptidase as well as aminopeptidase activity. Eur J Biochem 245:283-8 (1997) PMID:9151954
* Zheng W et al. The unusual active site of Gal6/bleomycin hydrolase can act as a carboxypeptidase, aminopeptidase, and peptide ligase. Cell 93:103-9 (1998) PMID:9546396
* Mistou MY and Gripon JC. Catalytic properties of the cysteine aminopeptidase PepC, a bacterial bleomycin hydrolase. Biochim Biophys Acta 1383:63-70 (1998) PMID:9546047
